One subsystem of OptFlux repository model iAbaylyiV4, a genome-scale metabolic model of Acinetobacter baylyi ADP1: 1 reaction and 1 gene.
The model file names no subsystems; reactions are grouped by the subsystem or pathway that their identifiers have in BiGG, VMH, KEGG or MetaCyc, so a group may be only a fragment of its pathway.

reaction | equation | compartment | EC | gene rule | PMID
xanthine-guanine phosphoribosyltransferase | xanthine + prpp → pyrophosphate + xanthosine-5-phosphate | cytosol | - | ACIAD_RS14330 | -

Subsystem: xanthine and xanthosine salvage